MNXR194763: molybdenum cofactor cytidylyltransferase

Reaction: Mo-molybdopterin (MNXM1104368) + MocA (MNXM1137190) = Enzyme-ligand complex (MNXM162296)
Not balanced or not checked.
Compounds:
- Mo-molybdopterin (MNXM1104368; chebi:71302), C10H10MoN5O9PS2, charge -4, SMILES NC1=NC2=C(N[C@H]3C4=C(S[Mo-](=O)(=O)([O-])S4)[C@@H](COP(=O)([O-])[O-])O[C@H]3N2)C(=O)N1
- MocA (MNXM1137190; sabiorkM:31421)
- Enzyme-ligand complex (MNXM162296; sabiorkM:29030)
EC numbers: 2.7.7.76 (molybdenum cofactor cytidylyltransferase)

The same reaction in each source database:
- SABIO-RK 15301: Mo-Molybdopterin + MocA = Enzyme-ligand complex
